endothelium-dependent hyperpolarization factor
Rattus norvegicus, Comparative Toxicogenomics Database, MeSH C067410

Interactions in context:
- [N-(3-(aminomethyl)benzyl)acetamidine results in decreased activity of NOS2 protein] which results in increased susceptibility to endothelium-dependent hyperpolarization factor (PMID 20035746)
- [NOS2 protein results in increased chemical synthesis of Nitric Oxide] which results in decreased susceptibility to endothelium-dependent hyperpolarization factor (PMID 20035746)

Effects on cell and tissue processes:
- Acetylcholine promotes the reaction [endothelium-dependent hyperpolarization factor results in increased vasodilation], in Mesenteric Arteries (PMID 17675792)
- Cyclosporine promotes the reaction [endothelium-dependent hyperpolarization factor results in increased vasodilation], in Kidney, Blood Vessels (PMID 28899749)
- endothelium-dependent hyperpolarization factor results in increased vasodilation, in Mesenteric Arteries (PMID 17675792)
- endothelium-dependent hyperpolarization factor results in increased vasodilation, in Kidney, Blood Vessels (PMID 28899749)
- Nifedipine affects the reaction [endothelium-dependent hyperpolarization factor results in increased vasodilation], in Kidney, Blood Vessels (PMID 28899749)
- [Sodium co-treated with Streptozocin] inhibits the reaction [Acetylcholine promotes the reaction [endothelium-dependent hyperpolarization factor results in increased vasodilation]], in Mesenteric Arteries (PMID 17675792)
- Verapamil affects the reaction [endothelium-dependent hyperpolarization factor results in increased vasodilation], in Kidney, Blood Vessels (PMID 28899749)
